Reaction: H+ + NADPH + O2 + Isopentenyladenine riboside diphosphate <-> H2O + NADP+ + 9-Ribosyl-trans-zeatin 5'-diphosphate (SABIO-RK)

Arabidopsis thaliana: With NADH or NADPH as one donor, and incorporation of one atom of oxygen (EC 1.14.13), CYP735A1 (Q9FF18). Source: Arabidopsis CYP735A1 and CYP735A2 encode cytokinin hydroxylases that catalyze the biosynthesis of trans-Zeatin (PMID 15280363).
  - O2 + NADPH + Isopentenyladenine riboside diphosphate + H+ => 9-Ribosyl-trans-zeatin 5'-diphosphate + NADP+ + H2O; recombinant; pH 7.5, 20 °C; kcat 0.3867 ± 0.01 s^-1, kcat/Km(Isopentenyladenine riboside diphosphate) 7.5e+04 M^-1 s^-1, Vmax 2.4e-08 ± 6.667e-10 mol s^-1 g^-1, Km(Isopentenyladenine riboside diphosphate) 2.28e-06 ± 1.7e-07 M, concentration(Isopentenyladenine riboside diphosphate) 5e-08 to 2e-05 M, concentration(NADPH) 0.003 M
Arabidopsis thaliana: With NADH or NADPH as one donor, and incorporation of one atom of oxygen (EC 1.14.13), CYP735A2 (Q9ZW95). Source: Arabidopsis CYP735A1 and CYP735A2 encode cytokinin hydroxylases that catalyze the biosynthesis of trans-Zeatin (PMID 15280363).
  - H+ + Isopentenyladenine riboside diphosphate + O2 + NADPH => NADP+ + 9-Ribosyl-trans-zeatin 5'-diphosphate + H2O; recombinant; pH 7.5, 20 °C; concentration(NADPH) 0.003 M, concentration(Isopentenyladenine riboside diphosphate) 5e-08 to 2e-05 M, Vmax 1.817e-09 ± 6.667e-11 mol s^-1 g^-1, Km(Isopentenyladenine riboside diphosphate) 7.6e-07 ± 8e-08 M